PSD3: innate immunity interactions
Curated in InnateDB. Organism: Homo sapiens.

PSD3 interacts with EGR1 (transcriptional regulation; PSD3 dna). chromatin immunoprecipitation assay, prostate cancer cell line, PMID 19032775